MNXR184181: cis-delta9-3-oxo-C28:1-[acyl-carrier protein] synthase

Reaction: O-[S-(7Z-hexacosenoylpantetheine)-4'-phosphoryl]-L-serine residue + Malonyl-acyl-carrierprotein- = O-[S-3-oxo-(9Z-octacosenoylpantetheine)-4'-phosphoryl]-L-serine residue + CO2 + ACP
Not balanced or not checked.
Compounds:
- O-[S-(7Z-hexacosenoylpantetheine)-4'-phosphoryl]-L-serine residue (MNXM11096; chebi:87860), C40H73N3O9PS*2, charge -1, SMILES [*]N[C@@H](COP(=O)([O-])OCC(C)(C)[C@@H](O)C(=O)NCCC(=O)NCCSC(=O)CCCCC/C=C\CCCCCCCCCCCCCCCCCC)C([*])=O
- Malonyl-acyl-carrierprotein- (MNXM731940; seedM:cpd11492)
- O-[S-3-oxo-(9Z-octacosenoylpantetheine)-4'-phosphoryl]-L-serine residue (MNXM11099; chebi:87861), C42H75N3O10PS*2, charge -1, SMILES [*]N[C@@H](COP(=O)([O-])OCC(C)(C)[C@@H](O)C(=O)NCCC(=O)NCCSC(=O)CC(=O)CCCCC/C=C\CCCCCCCCCCCCCCCCCC)C([*])=O
- CO2 (MNXM13; chebi:16526), CO2, charge 0, SMILES O=C=O
- ACP (MNXM740696; seedM:cpd11493)

The same reaction in each source database:
- ModelSEED rxn41675 (cis-delta9-3-oxo-C28:1-[acyl-carrier protein] synthase): Malonyl-acyl-carrierprotein- + a cis-delta7-C26:1-[acp] = CO2 + ACP + a cis-delta9-3-oxo-C28:1-[acp]
